PLCG2: innate immunity interactions
Curated in InnateDB. Organism: Homo sapiens.

- DAPP1 physically associates with PLCG2 (physical association). anti bait coimmunoprecipitation, B cell, Burkitt lymphoma cell line, PMID 10770799